L-threonine degradation via propanoate pathway: steps and enzymes across species

Class: Amino-acid degradation. Curated in 22 organisms.

Members:
- Putative reactive intermediate deaminase TdcF (EC 3.5.4.-), 3 proteins
- L-serine dehydratase TdcG (EC 4.3.1.17), 1 protein: L-serine = pyruvate + NH4(+)
Regulators:
- HTH-type transcriptional regulator TdcA, 3 proteins

Sub-pathway: propanoate from L-threonine
Step 1 of 4:
- L-threonine dehydratase catabolic TdcB (EC 4.3.1.19), 9 proteins: L-threonine = 2-oxobutanoate + NH4(+)
- L-threonine dehydratase catabolic TdcB (EC 4.3.1.19, 4.3.1.17), 5 proteins: L-threonine = 2-oxobutanoate + NH4(+); L-serine = pyruvate + NH4(+)
Step 2 of 4:
- PFL-like enzyme TdcE (EC 2.3.1.-, 2.3.1.54), 1 protein: 2-oxobutanoate + CoA = propanoyl-CoA + formate; formate + acetyl-CoA = pyruvate + CoA
Step 4 of 4:
- Propionate kinase (EC 2.7.2.15), 12 proteins: propanoate + ATP = propanoyl phosphate + ADP
